COMM domain containing 5
KEGG ortholog K22561
Symbol: COMMD5, HCARG

## Functional classification
* KEGG Orthology (KO) > Brite Hierarchies > Protein families: genetic information processing > Membrane trafficking
* KEGG Orthology (KO) > Brite Hierarchies > Protein families: genetic information processing > Ubiquitin system
* Membrane trafficking > Protein recycling > Others > CCC complex
* Ubiquitin system > Ubiquitin ligases (E3) > Multi subunit type E3 > Multi subunit type E3 associated proteins

## Genes in model organisms
* Homo sapiens (human): COMMD5
* Mus musculus (house mouse): Zfp7-commd5, Commd5
* Drosophila melanogaster (fruit fly): LSm-4
* Rattus norvegicus (rat): Commd5
* Danio rerio (zebrafish): commd5

## References
* Solban N et al. HCaRG, a novel calcium-regulated gene coding for a nuclear protein, is potentially involved in the regulation of cell proliferation. J Biol Chem 275:32234-43 (2000) PMID:10918053
